Curated lipid reactions of one Bacillus subtilis subsp. subtilis str. 168 enzyme (SwissLipids):

1. 1 (2E)-butenoyl-[ACP] + 1 NADH + 1 H+ => 1 butanoyl-[ACP] + 1 NAD+ (RHEA:54869)

The entry described above is fabI (Enoyl-[acyl-carrier-protein] reductase [NADH] FabI, P54616), Bacillus subtilis subsp. subtilis str. 168.